Organism: Homo sapiens
Source: kinase.com, subfamily

Members (4):
- HIPK1, HIPK2, HIPK3, HIPK4

Category: HIPK